# Unitary pseudogenes
Organism: Homo sapiens
Source: HGNC, mainclass

Members (55):
1. ADAM5, ADGRE4P, ADGRF2P, AHSA2P, ARB2BP, ATP6AP1L, BPIFA4P, BTNL10P, CCT8L1P, CDIPTOSP, CENPBD1P, CLECL1P, CMAHP, CYP2G1P, DDX12P, EGFEM1P, FADS2B, FAM169BP, FBXL21P, FMO6P, GGNBP1, GKN3P, GLYCAM1, GNRHR2, GUCY1B2, H1-9P, H2BC19P, H2BC20P, KIF28P, KRT87P, MAGEA13P, METTL21EP, MOXD2P, MPTX1, MT1L, NAP1L6P, NPY6R, OFCC1, PRORSD1P, PRSS29P, PRSS42P, PRSS45P, PRSS46P, SERHL, SLC19A4P, SLC22A20P, SLC26A10P, SLC66A1LP, SSPOP, TAAR3P
2. TDH, TMCO5B, TMEM30CP, TTC41P, ZBED10P